# beta-1,4-Poly-N-acetyl-D-glucosamine
KEGG glycan G10483
Also called: Chitin; (GlcNAc)1 (*)2

Properties
  Composition: (GlcNAc)1 (*)2

Reactions
  beta-1,4-Poly-N-acetyl-D-glucosamine(n) + UDP-N-acetyl-D-glucosamine <=> beta-1,4-Poly-N-acetyl-D-glucosamine(n+1) + UDP (R06028, EC 2.4.1.16)
  beta-1,4-Poly-N-acetyl-D-glucosamine(n+1) + H2O <=> N-Acetyl-D-glucosamine + beta-1,4-Poly-N-acetyl-D-glucosamine(n) (R06081, EC 3.2.1.14)
  beta-1,4-Poly-N-acetyl-D-glucosamine(n+2) + H2O <=> Chitobiose + beta-1,4-Poly-N-acetyl-D-glucosamine(n) (R06082, EC 3.2.1.14)
  beta-1,4-Poly-N-acetyl-D-glucosamine + n H2O <=> Chitosan + n Acetate (R06241, EC 3.5.1.41)

Classification
  Compounds with biological roles > Carbohydrates > Polysaccharides > Homopolysaccharides

Comment
  Same as: C00461

Cross-references
  GlyTouCan: G97099AY
  JCGGDB: JCGG-STR001336

References
  Hekmat O et al. Subsite structure of the endo-type chitin deacetylase from a deuteromycete, Colletotrichum lindemuthianum: an investigation using steady-state kinetic analysis and MS. Biochem J 374:369-80 (2003) PMID:12775215
